Galactose metabolism in an organism that the file does not name
Subsystem of OptFlux repository model iFF708, a genome-scale metabolic model of an organism that the file does not name. It holds 20 reactions.

1. Probable alpha-glucosidase FSP2 (YGR287C)
   maltose -> 2 alpha-D-glucose  (cytosol)

2. Probable alpha-glucosidase FSP2 (FSP2_2)
   6-O-(alpha-D-Galactopyranosyl)-D-glucopyranose -> alpha-D-glucose + D-galactose  (cytosol)

3. Alpha-galactosidase (YBR184W_4)
   1-alpha-D-galactosyl-myo-inositol <-> D-galactose + myo-inositol  (cytosol)

4. Alpha-galactosidase (YBR184W_5)
   epimelibiose <-> alpha-D-mannose + D-galactose  (cytosol)

5. Alpha-galactosidase (YBR184W_6)
   3-O-beta-D-galactosyl-sn-glycerol <-> D-galactose + glycerol  (cytosol)

6. Alpha-galactosidase (YBR184W_7)
   melibiitol <-> D-sorbitol + D-galactose  (cytosol)

7. Galactokinase (GAL1)
   ATP + D-galactose -> ADP + D-galactose 1-phosphate  (cytosol)

8. Galactose-1-phosphate uridylyltransferase (GAL7_2)
   UDP-glucose + D-galactose 1-phosphate <-> UDP-D-galactose + D-glucose 1-phosphate  (cytosol)

9. Probable UTP--glucose-1-phosphate uridylyltransferase (YHL012W)
   UTP + D-glucose 1-phosphate <-> diphosphate + UDP-glucose  (cytosol)

10. UDP-glucose 4-epimerase (GAL10)
   UDP-D-galactose <-> UDP-glucose  (cytosol)

11. UTP--glucose-1-phosphate uridylyltransferase (UGP1)
   UTP + D-glucose 1-phosphate <-> diphosphate + UDP-glucose  (cytosol)

12. Galactose-1-phosphate uridylyltransferase (GAL7_1)
   UTP + D-galactose 1-phosphate <-> diphosphate + UDP-D-galactose  (cytosol)

13. Probable alpha-glucosidase FSP2 (FSP2_1)
   maltose -> 2 alpha-D-glucose  (cytosol)

14. Alpha-glucosidase MAL12 (MAL12)
   maltose -> 2 alpha-D-glucose  (cytosol)

15. Alpha-glucosidase MAL32 (MAL32)
   maltose -> 2 alpha-D-glucose  (cytosol)

16. Alpha-glucosidase (YIL172C)
   maltose -> 2 alpha-D-glucose  (cytosol)

17. Probable alpha-glucosidase YJL216C (YJL216C)
   maltose -> 2 alpha-D-glucose  (cytosol)

18. Alpha-galactosidase (YBR184W_1)
   melibiose -> alpha-D-glucose + D-galactose  (cytosol)

19. Alpha-galactosidase (YBR184W_2)
   alpha-D-fucosides -> alpha-D-glucose + D-galactose  (cytosol)

20. Alpha-galactosidase (YBR184W_3)
   raffinose -> sucrose + D-galactose  (cytosol)